Tcra (MGI:MGI:98553)
GO-CAM causal activity model. Organism: Mus musculus.

Annotated activities:
- Tcra acts causally upstream of or within T cell lineage commitment (occurs in T cell; occurs in thymus) [mutant phenotype: PMID 11120788]
- Tcra acts causally upstream of or within protein homotetramerization [direct assay: PMID 21606376]
- Tcra has protein binding [physical interaction: PMID 21606376]
Other statements:
- Tcra (located in cell surface) [direct assay: PMID 8612131]
- Tcra (located in external side of plasma membrane (part of T cell; part of spleen)) [direct assay: PMID 8788039]
- Tcra (located in external side of plasma membrane (part of thymus; part of T cell)) [direct assay: PMID 8788039]
- Tcra (part of alpha-beta T cell receptor complex (part of T cell)) [direct assay: PMID 9208839]